UDP-N-acetyl-alpha-D-glucosamine biosynthesis in Thermosynechococcus vestitus (strain NIES-2133 / IAM M-273 / BP-1)

Class: Nucleotide-sugar biosynthesis

Sub-pathway: N-acetyl-alpha-D-glucosamine 1-phosphate from alpha-D-glucosamine 6-phosphate (route II)
Step 2 of 2: Bifunctional protein GlmU, gene glmU (tlr0393), UniProt Q8DLT5, EC 2.7.7.23, 2.3.1.157
  alpha-D-glucosamine 1-phosphate + acetyl-CoA = N-acetyl-alpha-D-glucosamine 1-phosphate + CoA + H(+) [RHEA:13725]
  N-acetyl-alpha-D-glucosamine 1-phosphate + UTP + H(+) = UDP-N-acetyl-alpha-D-glucosamine + diphosphate [RHEA:13509]
  Cofactors: Mg(2+)
  Location: Cytoplasm
  Evidence for the pathway: by sequence model

Sub-pathway: UDP-N-acetyl-alpha-D-glucosamine from N-acetyl-alpha-D-glucosamine 1-phosphate
Step 1 of 1: Bifunctional protein GlmU, gene glmU (tlr0393), UniProt Q8DLT5, EC 2.7.7.23, 2.3.1.157
  alpha-D-glucosamine 1-phosphate + acetyl-CoA = N-acetyl-alpha-D-glucosamine 1-phosphate + CoA + H(+) [RHEA:13725]
  N-acetyl-alpha-D-glucosamine 1-phosphate + UTP + H(+) = UDP-N-acetyl-alpha-D-glucosamine + diphosphate [RHEA:13509]
  Cofactors: Mg(2+)
  Location: Cytoplasm
  Evidence for the pathway: by sequence model
